RAD50 (RAD50 homolog (S. cerevisiae))
Signalling relations curated in SPIKE. Organism: Homo sapiens.

Member of: MRE11-complex (complex); MRN (complex); Recombinase (complex)
Upstream: ATR regulates (effect not stated) RAD50 by phosphorylation. Stokes et al (Comb Lab) [Stokes 2007, PMID 18077418]
Upstream: ATM regulates (effect not stated) RAD50 by phosphorylation [Linding 2007, PMID 17570479]
Interacts with: RINT1 (Y2H) [PMID 11096100, 17470549]; KAT2A (Y2H) [PMID 17145710]; HNF4A (Y2H) [PMID 17145710, 17353931]; EXOC5 (IP) [PMID 16713569]; DBP [PMID 15140983]; MDC1 (Y2H) [PMID 17145710]; TERF2IP (Y2H) [PMID 17145710]; BRCA1 (IP) [PMID 16713569]